ionomycin and phorbal ester signaling pathway
Signed pathway graph from BioCarta. Organism: Homo sapiens.
Genes (4): P2RY2, PLCG1, PRKCA, PRKCB

- PIP2 activates or gives rise to (+) IP3; DAG
- Phorbol Esters activates or gives rise to (+) PRKCB1; PRKCA
- P2RY2 activates or gives rise to (+) PLCG1
- PLCG1 activates or gives rise to (+) DAG
- DAG activates or gives rise to (+) PRKCB1; PRKCA
- ionomycin activates or gives rise to (+) Ca2+
- Ca2+ activates or gives rise to (+) PRKCB1; PRKCA
- overnight exposure activates or gives rise to (+) PRKCA
- PRKCA activates or gives rise to (+) PRKCB1
- PRKCB1 activates or gives rise to (+) PRKCB1; PRKCA